LIN7C (lin-7 homolog C (C. elegans))
Signalling relations curated in SPIKE. Organism: Homo sapiens.

Interacts with: CFTR (Y2H) [PMID 17145710]